# Imcarbofos (USAN/INN)
KEGG drug D04509

Properties:
* Formula: C17H30N4O7P2S2
* Exact mass: 528.1031
* Mol weight: 528.53

Efficacy:
* Anthelmintic (veterinary)

Cross-references:
* CAS: 66608-32-0
* PubChem: 47206357
* LigandBox: D04509
* J-GLOBAL: J34.285H
